MNXR100183: Hydrolysis of glucomannan

Reaction: 2 D-glucose (MNXM1364061) + 4 D-mannose (MNXM1364107) = Glucomannan (n=6 repeat units, glc beta-1,4 man) (MNXM146570) + 5 H2O (WATER)
Not balanced or not checked.
Compounds:
- D-glucose (MNXM1364061; chebi:4167), C6H12O6, charge 0, SMILES OC[C@H]1OC(O)[C@H](O)[C@@H](O)[C@@H]1O
- D-mannose (MNXM1364107; chebi:4208), C6H12O6, charge 0, SMILES OC[C@H]1OC(O)[C@@H](O)[C@@H](O)[C@@H]1O
- Glucomannan (n=6 repeat units, glc beta-1,4 man) (MNXM146570; biggM:glcman6)
- H2O (WATER; mnx:WATER), H2O, charge 0, SMILES [H]O[H]

The same reaction in each source database:
- BiGG GLCMAN6 (Hydrolysis of glucomannan): 2 D-Glucose + 4 D-Mannose = 5 H2O H2O + Glucomannan (n=6 repeat units, glc beta-1,4 man)
